Relations of Homo sapiens CDC37 in PhosphoSitePlus, through Pathway Commons

CDC37 has its phosphorylation controlled by CSNK2A1 [PMID 12930845, 18566753, 18922470, 19362540, 19413330, 20068231 and 24 more]; CSNK2A2 [PMID 12930845, 18566753, 18922470, 19362540, 19413330, 20068231 and 24 more]; PRKACA [PMID 30068645]; ULK1 [PMID 28073914]; YES1 [PMID 15592455, 20562096, 22727666, 25814448].